Relations of Homo sapiens DNMT1 in HumanCyc, through Pathway Commons
These relations were computed from reaction records, so a cited paper may support only one of the underlying steps.

DNMT1 catalyses a step that follows the step catalysed by ALKBH1; ALKBH3; ALKBH4; ALKBH5; ALKBH7; MAT1A [PMID 9175157]; MAT2A [PMID 9175157]; MAT2B [PMID 9175157].
DNMT1 catalyses a step that precedes the step catalysed by AHCY [PMID 18769049]; AHCYL1; AHCYL2; TET1 [PMID 20639862].
DNMT1 controls consumption of S-adenosyl-L-methionine zwitterion [PMID 12154403, 16357870, 17083569, 17355984, 18223688, 18346456 and 9 more].
DNMT1 controls production of S-adenosyl-L-homocysteine zwitterion [PMID 12154403, 16357870, 17083569, 17355984, 18223688, 18346456 and 9 more].